Organism: Homo sapiens
Source: CORUM
Cell line: HEK 293T cells
Purification: affinity chromatography technology
Reference: PMID 19376773

Subunits (2):
- GNB5 (G protein subunit beta 5): Guanine nucleotide-binding protein subunit beta-5
- GNG2 (G protein subunit gamma 2): Guanine nucleotide-binding protein G(I)/G(S)/G(O) subunit gamma-2

Complex: G protein beta-gamma dimer (GNB5, GNG2)
Synonyms: GNB5-GNG2 complex
Functions: signal transduction; regulation of G protein-coupled receptor signaling pathway
